One subsystem of Herrgård2008_MetabolicNetwork_Yeast (BioModels MODEL0072364382), a genome-scale metabolic model of Saccharomyces cerevisiae: 4 reactions.

- S-Formylglutathione + H2O ⇌ Formate + Reduced glutathione + H+ in the cytoplasm. S-Formylglutathione hydralase (EC 3.1.2.12), no gene assigned.
- Formate + NAD+ ⇌ CO2 + NADH in the cytoplasm. formate dehydrogenase, no gene assigned.
- Formate + NAD+ ⇌ CO2 + NADH in the cytoplasm. formate dehydrogenase, no gene assigned.
- Formate + NAD+ ⇌ CO2 + NADH in the cytoplasm. formate dehydrogenase (EC 1.2.1.2), no gene assigned.

Subsystem: Methane Metabolism